Organism: Chelativorans sp. (strain BNC1)

Sub-pathway: glycine from L-threonine
Step 1 of 2: L-threonine 3-dehydrogenase, gene tdh (Meso_0444), UniProt Q11L77, EC 1.1.1.103
  L-threonine + NAD(+) = (2S)-2-amino-3-oxobutanoate + NADH + H(+) [RHEA:13161]
  Cofactors: Zn(2+)
  Location: Cytoplasm
  Evidence for the pathway: by sequence model

Pathway: L-threonine degradation via oxydo-reductase pathway (amino-acid degradation) in Chelativorans sp. (strain BNC1).
